iEcolC_1368: genome-scale metabolic model of Escherichia coli ATCC 8739
A model in the BiGG Models knowledgebase.

The model has 2768 reactions, 1969 metabolites and 1367 genes. Metabolites by compartment: cytosol 1109, periplasm 475, extracellular space 385.

Subsystems (reactions, genes):
- Extracellular exchange: 384, 0
- Transport, Inner Membrane: 326, 245
- Transport, Outer Membrane Porin: 271, 6
- Glycerophospholipid Metabolism: 246, 24
- Cofactor and Prosthetic Group Biosynthesis: 228, 180
- Alternate Carbon Metabolism: 198, 178
- Nucleotide Salvage Pathway: 140, 77
- Cell Envelope Biosynthesis: 133, 52
- Inorganic Ion Transport and Metabolism: 117, 80
- Lipopolysaccharide Biosynthesis / Recycling: 56, 43
- Membrane Lipid Metabolism: 52, 15
- Oxidative Phosphorylation: 49, 93
- Transport, Outer Membrane: 47, 24
- Arginine and Proline Metabolism: 41, 41
- Murein Recycling: 38, 29
- Unassigned: 27, 34
- Purine and Pyrimidine Biosynthesis: 26, 22
- Tyrosine, Tryptophan, and Phenylalanine Metabolism: 23, 24
- tRNA Charging: 22, 24
- Glycolysis/Gluconeogenesis: 22, 33
- Threonine and Lysine Metabolism: 19, 19
- Transport Outer Membrane Porin: 18, 4
- Valine, Leucine, and Isoleucine Metabolism: 16, 15
- Murein Biosynthesis: 15, 10
- Transport: 15, 14
- Aromatic Acid Breakdown: 15, 16
- Citric Acid Cycle: 14, 21
- Methionine Metabolism: 14, 14
- Cysteine Metabolism: 14, 25
- Glycine and Serine Metabolism: 14, 14
- Nitrogen Metabolism: 13, 16
- Reactions with no subsystem: 13, 13
- Pentose Phosphate Pathway: 12, 13
- Pyruvate Metabolism: 11, 39
- Alanine and Aspartate Metabolism: 10, 13
- Histidine Metabolism: 10, 9
- Methylglyoxal Metabolism: 9, 8
- Folate Metabolism: 9, 10
- 4 hydroxyphenylacetate catabolism: 9, 8
- Anaplerotic Reactions: 8, 10
- Lipopolysaccharide Biosynthesis,  Recycling: 8, 4
- Intracellular demand: 7, 0
- Transport; Inner Membrane: 7, 1
- Glutamate Metabolism: 6, 11
- Transport Inner Membrane: 5, 2
- Exchange: 5, 6
- Biomass and maintenance functions: 4, 2
- Glyoxylate Metabolism: 4, 4
- Lysine Metabolism: 3, 3
- Alternate Carbon source: 3, 5
- penicillin breakdown: 2, 4
- Lipopolysaccharide Biosynthesis Recycling: 2, 6
- Translation: 1, 1
- Alternate Carbon metabolism: 1, 2
- Transport Outer Membrane: 1, 5
- Histidine metabolism: 1, 0
- Phenylalanine Metabolism: 1, 5
- purine metabolism: 1, 1
- Tyrosine metabolism: 1, 1
- Tryptophan metabolism: 1, 1

Biomass reaction E. coli biomass objective function (iJO1366) - WT - with 53.95 GAM estimate: 0.000223 10-Formyltetrahydrofolate [cytosol] + 0.000223 2-Demethylmenaquinol 8 [cytosol] + 2.5e-05 [2Fe-2S] iron-sulfur cluster [cytosol] + 0.000248 [4Fe-4S] iron-sulfur cluster [cytosol] + 0.000223 5-Methyltetrahydrofolate [cytosol] + 0.000279 Acetyl-CoA [cytosol] + 0.000223 Adenosylcobalamin [cytosol] + 0.499149 L-Alanine [cytosol] + 0.000223 S-Adenosyl-L-methionine [cytosol] + 0.28742 L-Arginine [cytosol] + 0.234232 L-Asparagine [cytosol] + 0.234232 L-Aspartate [cytosol] + 54.12 ATP [cytosol] + 0.000116 Bis-molybdopterin guanine dinucleotide [cytosol] + 2e-06 Biotin [cytosol] + 0.004952 Calcium [cytosol] + 0.000223 Chorismate [cytosol] + 0.004952 Chloride [cytosol] + 0.002944 Cardiolipin (tetrahexadecanoyl, n-C16:0) [periplasm] + 0.00229 Cardiolipin (tetrahexadec-9-enoyl, n-C16:1) [periplasm] + 0.00118 Cardiolipin (tetraoctadec-11-enoyl, n-C18:1) [periplasm] + 0.000168 Coenzyme A [cytosol] + 2.4e-05 Co2+ [cytosol] + 0.008151 Core oligosaccharide lipid A [extracellular space] + 0.129799 CTP [cytosol] + 0.000674 Copper [cytosol] + 0.088988 L-Cysteine [cytosol] + 0.024805 DATP [cytosol] + 0.025612 DCTP [cytosol] + 0.025612 DGTP [cytosol] + 0.024805 DTTP [cytosol] + 0.000223 Enterochelin [cytosol] + 0.000223 Flavin adenine dinucleotide oxidized [cytosol] + 0.006388 Fe2+ [cytosol] + 0.007428 Iron (Fe3+) [cytosol] + 0.255712 L-Glutamine [cytosol] + 0.255712 L-Glutamate [cytosol] + 0.595297 Glycine [cytosol] + 0.154187 Glycogen [cytosol] + 0.000223 Reduced glutathione [cytosol] + 0.209121 GTP [cytosol] + 48.7529 H2O [cytosol] + 0.000223 Heme O [cytosol] + 0.092056 L-Histidine [cytosol] + 0.282306 L-Isoleucine [cytosol] + 0.18569 Potassium [cytosol] + 0.437778 L-Leucine [cytosol] + 3e-06 Lipoate (protein bound) [cytosol] + 0.333448 L-Lysine [cytosol] + 3.1e-05 Malonyl CoA [cytosol] + 0.149336 L-Methionine [cytosol] + 0.008253 Magnesium [cytosol] + 0.000223 5,10-Methylenetetrahydrofolate [cytosol] + 0.000658 Manganese [cytosol] + 7e-06 Molybdate [cytosol] + 7e-06 Molybdopterin cytosine dinucleotide [cytosol] + 7e-06 Molybdopterin guanine dinucleotide [cytosol] + 0.000223 Menaquinol 8 [cytosol] + 0.001345 Two linked disacharide tripeptide murein units (uncrosslinked, middle of chain) [periplasm] + 0.000605 Two disacharide linked murein units, tripeptide crosslinked tetrapeptide (A2pm->D-ala) (middle of chain) [periplasm] + 0.005381 Two linked disacharide tetrapeptide murein units (uncrosslinked, middle of chain) [periplasm] + 0.005448 Two disacharide linked murein units, tetrapeptide corsslinked tetrapeptide (A2pm->D-ala) (middle of chain) [periplasm] + 0.000673 Three disacharide linked murein units (tetrapeptide crosslinked tetrapeptide (A2pm->D-ala) & tetrapeptide corsslinked tetrapeptide (A2pm->D-ala)) (middle of chain) [periplasm] + 0.001787 Nicotinamide adenine dinucleotide [cytosol] + 4.5e-05 Nicotinamide adenine dinucleotide - reduced [cytosol] + 0.000112 Nicotinamide adenine dinucleotide phosphate [cytosol] + 0.000335 Nicotinamide adenine dinucleotide phosphate - reduced [cytosol] + 0.012379 Ammonium [cytosol] + 0.000307 Nickel [cytosol] + 0.012366 Phosphatidylethanolamine (dihexadecanoyl, n-C16:0) [cytosol] + 0.031798 Phosphatidylethanolamine (dihexadecanoyl, n-C16:0) [periplasm] + 0.009618 Phosphatidylethanolamine (dihexadec-9enoyl, n-C16:1) [cytosol] + 0.024732 Phosphatidylethanolamine (dihexadec-9enoyl, n-C16:1) [periplasm] + 0.004957 Phosphatidylethanolamine (dioctadec-11-enoyl, n-C18:1) [cytosol] + 0.012747 Phosphatidylethanolamine (dioctadec-11-enoyl, n-C18:1) [periplasm] + 0.005707 Phosphatidylglycerol (dihexadecanoyl, n-C16:0) [cytosol] + 0.004892 Phosphatidylglycerol (dihexadecanoyl, n-C16:0) [periplasm] + 0.004439 Phosphatidylglycerol (dihexadec-9-enoyl, n-C16:1) [cytosol] + 0.003805 Phosphatidylglycerol (dihexadec-9-enoyl, n-C16:1) [periplasm] + 0.002288 Phosphatidylglycerol (dioctadec-11-enoyl, n-C18:1) [cytosol] + 0.001961 Phosphatidylglycerol (dioctadec-11-enoyl, n-C18:1) [periplasm] + 0.180021 L-Phenylalanine [cytosol] + 0.000223 Protoheme [cytosol] + 0.214798 L-Proline [cytosol] + 0.03327 Putrescine [cytosol] + 0.000223 Pyridoxal 5'-phosphate [cytosol] + 0.000223 Ubiquinol-8 [cytosol] + 0.000223 Riboflavin [cytosol] + 0.209684 L-Serine [cytosol] + 0.000223 Siroheme [cytosol] + 0.004126 Sulfate [cytosol] + 0.006744 Spermidine [cytosol] + 9.8e-05 Succinyl-CoA [cytosol] + 0.000223 5,6,7,8-Tetrahydrofolate [cytosol] + 0.000223 Thiamine diphosphate [cytosol] + 0.246506 L-Threonine [cytosol] + 0.055234 L-Tryptophan [cytosol] + 0.133993 L-Tyrosine [cytosol] + 5.5e-05 Undecaprenyl diphosphate [cytosol] + 0.140101 UTP [cytosol] + 0.411184 L-Valine [cytosol] + 0.000324 Zinc [cytosol] => 53.95 ADP [cytosol] + 53.95 H+ [cytosol] + 53.9459 Phosphate [cytosol] + 0.749831 Diphosphate [cytosol]

Biomass reaction E. coli biomass objective function (iJO1366) - core - with 53.95 GAM estimate: 0.000223 10-Formyltetrahydrofolate [cytosol] + 2.6e-05 [2Fe-2S] iron-sulfur cluster [cytosol] + 0.000223 2-Octaprenyl-6-hydroxyphenol [cytosol] + 0.00026 [4Fe-4S] iron-sulfur cluster [cytosol] + 0.513689 L-Alanine [cytosol] + 0.000223 S-Adenosyl-L-methionine [cytosol] + 0.295792 L-Arginine [cytosol] + 0.241055 L-Asparagine [cytosol] + 0.241055 L-Aspartate [cytosol] + 54.1248 ATP [cytosol] + 0.000122 Bis-molybdopterin guanine dinucleotide [cytosol] + 2e-06 Biotin [cytosol] + 0.005205 Calcium [cytosol] + 0.005205 Chloride [cytosol] + 0.000576 Coenzyme A [cytosol] + 2.5e-05 Co2+ [cytosol] + 0.133508 CTP [cytosol] + 0.000709 Copper [cytosol] + 0.09158 L-Cysteine [cytosol] + 0.026166 DATP [cytosol] + 0.027017 DCTP [cytosol] + 0.027017 DGTP [cytosol] + 0.026166 DTTP [cytosol] + 0.000223 Flavin adenine dinucleotide oxidized [cytosol] + 0.006715 Fe2+ [cytosol] + 0.007808 Iron (Fe3+) [cytosol] + 0.26316 L-Glutamine [cytosol] + 0.26316 L-Glutamate [cytosol] + 0.612638 Glycine [cytosol] + 0.215096 GTP [cytosol] + 48.6015 H2O [cytosol] + 0.094738 L-Histidine [cytosol] + 0.290529 L-Isoleucine [cytosol] + 0.195193 Potassium [cytosol] + 0.019456 KDO(2)-lipid IV(A) [extracellular space] + 0.450531 L-Leucine [cytosol] + 0.343161 L-Lysine [cytosol] + 0.153686 L-Methionine [cytosol] + 0.008675 Magnesium [cytosol] + 0.000223 5,10-Methylenetetrahydrofolate [cytosol] + 0.000691 Manganese [cytosol] + 7e-06 Molybdate [cytosol] + 0.013894 Two disacharide linked murein units, pentapeptide crosslinked tetrapeptide (A2pm->D-ala) (middle of chain) [periplasm] + 0.001831 Nicotinamide adenine dinucleotide [cytosol] + 0.000447 Nicotinamide adenine dinucleotide phosphate [cytosol] + 0.013013 Ammonium [cytosol] + 0.000323 Nickel [cytosol] + 0.017868 Phosphatidylethanolamine (dihexadecanoyl, n-C16:0) [cytosol] + 0.045946 Phosphatidylethanolamine (dihexadecanoyl, n-C16:0) [periplasm] + 0.054154 Phosphatidylethanolamine (dihexadec-9enoyl, n-C16:1) [cytosol] + 0.02106 Phosphatidylethanolamine (dihexadec-9enoyl, n-C16:1) [periplasm] + 0.185265 L-Phenylalanine [cytosol] + 0.000223 Protoheme [cytosol] + 0.221055 L-Proline [cytosol] + 0.000223 Pyridoxal 5'-phosphate [cytosol] + 0.000223 Riboflavin [cytosol] + 0.215792 L-Serine [cytosol] + 0.000223 Siroheme [cytosol] + 0.004338 Sulfate [cytosol] + 0.000223 5,6,7,8-Tetrahydrofolate [cytosol] + 0.000223 Thiamine diphosphate [cytosol] + 0.253687 L-Threonine [cytosol] + 0.056843 L-Tryptophan [cytosol] + 0.137896 L-Tyrosine [cytosol] + 5.5e-05 Undecaprenyl diphosphate [cytosol] + 0.144104 UTP [cytosol] + 0.423162 L-Valine [cytosol] + 0.000341 Zinc [cytosol] => 53.95 ADP [cytosol] + 53.95 H+ [cytosol] + 53.9457 Phosphate [cytosol] + 0.773903 Diphosphate [cytosol]